MNXR170188: reaction in the MetaNetX namespace

Reaction: (8R,9S)-epoxy-(5Z,11Z,14Z)-eicosatrienoate (MNXM163053) + H2O (WATER) = (8S,9S)-dihydroxy-(5Z,11Z,14Z)-eicosatrienoate (MNXM745381)
Mass and charge balanced.
Compounds:
- (8R,9S)-epoxy-(5Z,11Z,14Z)-eicosatrienoate (MNXM163053; chebi:131975), C20H31O3, charge -1, SMILES CCCCC/C=C\C/C=C\C[C@@H]1O[C@@H]1C/C=C\CCCC(=O)[O-]
- H2O (WATER; mnx:WATER), H2O, charge 0, SMILES [H]O[H]
- (8S,9S)-dihydroxy-(5Z,11Z,14Z)-eicosatrienoate (MNXM745381; chebi:138002), C20H33O4, charge -1, SMILES CCCCC/C=C\C/C=C\C[C@H](O)[C@@H](O)C/C=C\CCCC(=O)[O-]

The same reaction in each source database:
- Rhea 54008: (8R,9S)-epoxy-(5Z,11Z,14Z)-eicosatrienoate + H2O = (8S,9S)-dihydroxy-(5Z,11Z,14Z)-eicosatrienoate
